Olfr1387 (MGI:MGI:3031221)
Organism: Mus musculus
Type: Gene Ontology causal activity model

Annotated activities:
- Or2y15 acts causally upstream of or within sensory perception of smell [sequence alignment: PMID 14611657]
- Or2y15 acts causally upstream of or within G protein-coupled receptor signaling pathway [sequence alignment: PMID 14611657]
- Or2y15 has olfactory receptor activity [sequence alignment: PMID 14611657]
Other statements:
- Or2y15 (located in membrane) [sequence alignment: PMID 14611657]